Clonidine (JAN/USP/INN)
KEGG drug D00281
Also called: Catarpres-TTS (TN)

Properties:
- Formula: C9H9Cl2N3
- Exact mass: 229.0174
- Mol weight: 230.09

Efficacy:
- Antihypertensive, alpha2-Adrenergic receptor agonist

Targets:
- ADRA2

Pathways of the targets:
- cGMP-PKG signaling pathway (hsa04022)
- Neuroactive ligand-receptor interaction (hsa04080)

Class:
- Cardiovascular agent
- DG01738  Centrally-acting antiadrenergic
- DG01456  Adrenergic receptor agonist
- DG01450  alpha-Adrenergic receptor agonist
- DG01449  alpha2-Adrenergic receptor agonist
- DG03231  Antihypertensive

Classification:
- Anatomical Therapeutic Chemical (ATC) classification > C CARDIOVASCULAR SYSTEM > C02 ANTIHYPERTENSIVES > C02A ANTIADRENERGIC AGENTS, CENTRALLY ACTING > C02AC Imidazoline receptor agonists > C02AC01 Clonidine
- Anatomical Therapeutic Chemical (ATC) classification > N NERVOUS SYSTEM > N02 ANALGESICS > N02C ANTIMIGRAINE PREPARATIONS > N02CX Other antimigraine preparations > N02CX02 Clonidine
- Anatomical Therapeutic Chemical (ATC) classification > S SENSORY ORGANS > S01 OPHTHALMOLOGICALS > S01E ANTIGLAUCOMA PREPARATIONS AND MIOTICS > S01EA Sympathomimetics in glaucoma therapy > S01EA04 Clonidine
- USP drug classification > Cardiovascular Agents > Alpha-adrenergic Agonists > Clonidine
- Drug groups > Cardiovascular agent > DG01738  Centrally-acting antiadrenergic > DG00249  Clonidine
- Drug groups > Cardiovascular agent > DG01456  Adrenergic receptor agonist > DG01450  alpha-Adrenergic receptor agonist > DG01449  alpha2-Adrenergic receptor agonist > DG00249  Clonidine
- Drug groups > Cardiovascular agent > DG03231  Antihypertensive > DG00249  Clonidine
- Drug classes > Cardiovascular agent > DG03231  Antihypertensive
- Target-based classification of drugs > G Protein-coupled receptors > Rhodopsin family > Adrenaline > ADRA2

Comment:
- Imidazoline derivative
- ATC code: C02AC01 N02CX02 S01EA04
- Chemical structure group: DG00249
- Product (DG00249): D00281<US> D00604<JP/US>

Cross-references:
- CAS: 4205-90-7
- PubChem: 7847347
- ChEBI: 3757
- PDB-CCD: CLU[PDBj]
- LigandBox: D00281
- J-GLOBAL: J9.618K
